Drug: Iodohippurate sodium
KEGG drug D08081
Also called: Bristol-Myers Squibb Sodium Iodohyppurate (TN)

## Properties
  Formula: C9H7INO3. Na
  Exact mass: 326.9368
  Mol weight: 327.05

## Efficacy
  Diagnostic aid (contrast medium)

## Cross-references
  CAS: 133-17-5
  PubChem: 96024771
  LigandBox: D08081
